CadR-PbrR regulon
Phenylobacterium zucineum HLK1, RegPrecise 3

Biological process: Lead resistance; Cadmium resistance
Effector: Lead ion, (Pb2+); Cadmium, ion (Cd2+)
Regulator family: MerR
Regulator locus tag: PHZ_p0235, PHZ_c1428
Regulog: CadR-PbrR - Caulobacterales
Regulator type: Transcription factor
Regulation mode: activator
Size: 11 genes in 2 operons
Method: comparative genomics reconstruction; positions are relative to the first gene's start codon

Regulated operons:
Operon czcD-PHZ_p0237-czcC-czcB-czcA
  Site: ATCCTCTACCTACTAGAGGAT at -19 (score 5.7)
  czcD (PHZ_p0236): Co/Zn/Cd efflux protein
  PHZ_p0237: Heavy metal RND efflux outer membrane protein, CzcC family
  czcC (PHZ_p0238): Heavy metal efflux RND outer membrane protein
  czcB (PHZ_p0239): Heavy metal efflux RND transporter, membrane fusion protein
  czcA (PHZ_p0240): Heavy metal efflux RND transmembrane protein
Operon czcD-PHZ_c1430-czcC-czcB-czcA-czcD2
  Site: ATCCTCTAGCGACTAGAGGAT at -103 (score 6.5)
  czcD (PHZ_c1429): Co/Zn/Cd efflux protein
  PHZ_c1430: hypothetical protein
  czcC (PHZ_c1431): Heavy metal efflux RND outer membrane protein
  czcB (PHZ_c1432): Heavy metal efflux RND transporter, membrane fusion protein
  czcA (PHZ_c1433): Heavy metal efflux RND transmembrane protein
  czcD2 (PHZ_c1434): Co/Zn/Cd efflux protein
